A mixed substrate approach to delineate multiple potential pathways of steroid metabolism in primary prostate tissues
Direct metabolic interrogation of dihydrotestosterone biosynthesis from adrenal precursors in primary prostatectomy tissues. Charles Dai, et al. Clin Cancer Res. ;23(20):6351-6362. PMC5641243, F1

A mixed substrate approach to delineate multiple potential pathways of steroid metabolism in primary prostate tissues. A) The 5α-dione pathway bypasses T as an obligate precursor in metastatic CRPC. In normal male physiology, DHT biosynthesis first involves gonadal conversion of DHEA to T, which is subsequently 5α-reduced by the prostate (“conventional” pathway; left), primarily via 5α-reductase isoenzyme-2 (SRD5A2). In contrast, DHT biosynthesis from adrenal DHEA by CRPC likewise requires conversion to AD, but AD is 5α-reduced to 5α-dione via 5α-reductase isoenzyme-1 (SRD5A1), which is then 17-keto reduced to DHT (5α-dione pathway; right). Enzymatic steps occurring in target tissues are denoted by colored arrows. B) Expression of the two 5α-reductase isoenzymes differs between primary disease and CRPC. Although AD is the preferred substrate of 5α-reductase in CRPC, the preferred substrate and directionality of adrenal steroid metabolism in primary prostate tissues remains unclear. C-E) 13C3 labeling enables precise determination and comparison of metabolic flux from two potential substrates of 5α-reductase. Metabolites from the 13C3 isotopologue of AD can be differentiated from that of unlabeled T based on enrichment of an M+3 (13C3) fragment detected by mass spectrometry.
